Organism: Anoxybacillus flavithermus (strain DSM 21510 / WK1)

Sub-pathway: L-valine from pyruvate
Step 2 of 4: Ketol-acid reductoisomerase (NADP(+)), gene ilvC (Aflv_0593), UniProt B7GH18, EC 1.1.1.86
  (2R)-2,3-dihydroxy-3-methylbutanoate + NADP(+) = (2S)-2-acetolactate + NADPH + H(+) [RHEA:22068]
  (2R,3R)-2,3-dihydroxy-3-methylpentanoate + NADP(+) = (S)-2-ethyl-2-hydroxy-3-oxobutanoate + NADPH + H(+) [RHEA:13493]
  Cofactors: Mg(2+)
  Evidence for the pathway: by sequence model

Pathway: L-valine biosynthesis (amino-acid biosynthesis) in Anoxybacillus flavithermus (strain DSM 21510 / WK1).
